Curated chemical-gene interactions, Comparative Toxicogenomics Database
Organism: Cricetinae

Interactions in context:
- the compound promotes the reaction [tianeptine results in increased expression of GPT protein] (PMID 2818624)

Effects on cell and tissue processes:
- the compound promotes the reaction [tianeptine results in increased protein modification process], in Liver (PMID 2818624)

Compound: Dexamethasone (MeSH D003907)
